Caption: Schematic presentation of the proposed biosynthetic pathway of Amaryllidaceae alkaloid biosynthesis in plants. The five stages of the pathway are presented in different colors. The dashed arrows represent multiple reactions. The bold grey arrows indicate specialized pathways leading to the biosynthesis of different types of Amaryllidaceae alkaloids. The known enzymes are written in bold red font. Abbreviations: CM—chorismate mutase; PPA-AT—prephenate aminotransferase; GOGAT—glutamine oxoglutarate aminotransferase; ADH—arogenate dehydrogenase; ADT—arogenate dehydratase; PAL—phenylalanine ammonia-lyase; C4H—cinnamate-4-hydroxylase; C3H—4-coumarate 3-hydroxylase; 4CL—4-coumarate-CoA ligase; HCT—hydroxycinnamoyltransferase; TYDC—tyrosine decarboxylase; NBS—norbelladine synthase; NR—noroxomaritidine reductase; N4OMT—norbelladine 4′-O-methyltransferase; CYP96T1—cytochrome P450 96T1 monooxygenase.
Paper: Recent Progress in Amaryllidaceae Biotechnology. Vasil Georgiev, et al. Molecules. 2020 Oct;25(20):4670. PMC7587388, Figure 2
Pathway figure: Schematic presentation of the proposed biosynthetic pathway of Amaryllidaceae alkaloid biosynthesis in plants
